Mur regulon
Rhodobacter sphaeroides 2.4.1, RegPrecise 3

Biological process: Manganese homeostasis
Effector: Manganese ion, (Mn2+)
Regulator family: FUR
Regulator locus tag: RSP_2494
Regulog: Mur - Rhodobacterales
Regulator type: Transcription factor
Regulation mode: repressor
Size: 4 genes in 1 operons
Method: comparative genomics reconstruction; positions are relative to the first gene's start codon

Regulated operons:
Operon sitA-sitB-sitC-sitD
  Site: TTTGCGAATGCCTCGCATT at -40 (score 5.2)
  sitA (RSP_0904): Manganese ABC transporter, periplasmic-binding protein SitA
  sitB (RSP_0905): Manganese ABC transporter, ATP-binding protein SitB
  sitC (RSP_0906): Manganese ABC transporter, inner membrane permease protein SitC
  sitD (RSP_0908): Manganese ABC transporter, inner membrane permease protein SitD
